A KEGG ortholog group

The ortholog described above: tetraspanin-9
KEGG ortholog K17350
Symbol: TSPAN9

[Genes in model organisms]
* Homo sapiens (human): TSPAN9
* Drosophila melanogaster (fruit fly): Tsp5D
